# Uncharacterized protein yefI (yefI, b2032, UniProt P37751)

Organism: Escherichia coli K-12 MG1655
Location: Cell inner membrane; Peripheral membrane protein (Potential)
General function: Involved in biosynthetic process
Specific function: May be a glycosyltransferase involved in the transfer of UDP-GalF and UDP-glucose

## Metabolites
Glucosyl-O-acetyl-rhamanosyl-N-acetylglucosamyl-undecaprenyl diphosphate; Hydrogen ion; O-Acetyl-rhamanosyl-N-acetylglucosamyl-undecaprenyl diphosphate; UDP-Glucose; Uridine 5'-diphosphate

## Gene Ontology
Process: biosynthetic process; metabolic process

## References
PMID 9278503, PMID 16738553, PMID 9097040, PMID 7512872, PMID 7517391, PMID 7517390